EC 4.2.1.56: itaconyl-CoA hydratase

Reaction catalysed:
- (3S)-citramalyl-CoA = itaconyl-CoA + H2O
Class: Lyases (EC 4.-.-.-) > Carbon-oxygen lyases (EC 4.2.-.-) > Hydro-lyases (EC 4.2.1.-)
Rhea reactions: (3S)-citramalyl-CoA = itaconyl-CoA + H2O (RHEA:13785)
Pathways recorded on its proteins:
- Amino-acid degradation; L-leucine degradation; (S)-3-hydroxy-3-methylglutaryl-CoA from 3-isovaleryl-CoA (3)

Swiss-Prot proteins (3 in 3 organisms):
- Homo sapiens (Human): AUH (Q13825)
- Mus musculus (Mouse): Auh (Q9JLZ3)
- Rattus norvegicus (Rat): Auh (F1LU71)
